LPS lipid A biosynthesis in Bacillus cereus (strain 03BB102)

Class: Bacterial outer membrane biogenesis

Member: Bifunctional protein GlmU, gene glmU (BCA_0059), UniProt C1ESX9, EC 2.7.7.23, 2.3.1.157
  alpha-D-glucosamine 1-phosphate + acetyl-CoA = N-acetyl-alpha-D-glucosamine 1-phosphate + CoA + H(+) [RHEA:13725]
  N-acetyl-alpha-D-glucosamine 1-phosphate + UTP + H(+) = UDP-N-acetyl-alpha-D-glucosamine + diphosphate [RHEA:13509]
  Cofactors: Mg(2+)
  Location: Cytoplasm
  Function: Catalyzes the last two sequential reactions in the de novo biosynthetic pathway for UDP-N-acetylglucosamine (UDP-GlcNAc). The C-terminal domain catalyzes the transfer of acetyl group from acetyl coenzyme A to glucosamine-1-phosphate (GlcN-1-P) to produce N-acetylglucosamine-1-phosphate (GlcNAc-1-P), which is converted into UDP-GlcNAc by the transfer of uridine 5-monophosphate (from uridine 5-triphosphate), a reaction catalyzed by the N-terminal domain.
  Evidence for the pathway: by sequence model
